Thiobarbituric Acid Reactive Substances
Danio rerio, Comparative Toxicogenomics Database, MeSH D017392

Effects on cell and tissue processes:
- [Malathion results in increased detection of oxidative stress] which results in increased abundance of Thiobarbituric Acid Reactive Substances, in Brain (PMID 36345843)
- [Malathion results in increased detection of oxidative stress] which results in increased abundance of Thiobarbituric Acid Reactive Substances, in Liver (PMID 36345843)
- Vitamin B 12 inhibits the reaction [[Malathion results in increased detection of oxidative stress] which results in increased abundance of Thiobarbituric Acid Reactive Substances], in Brain (PMID 36345843)
- Vitamin B 12 inhibits the reaction [[Malathion results in increased detection of oxidative stress] which results in increased abundance of Thiobarbituric Acid Reactive Substances], in Liver (PMID 36345843)
- [Polystyrenes affects lipid catabolic process] which results in increased abundance of Thiobarbituric Acid Reactive Substances, in Gills (PMID 34126101)
- [Malathion results in increased lipid oxidation] which results in increased abundance of Thiobarbituric Acid Reactive Substances, in Liver (PMID 36345843)
- Vitamin B 12 inhibits the reaction [[Malathion results in increased lipid oxidation] which results in increased abundance of Thiobarbituric Acid Reactive Substances], in Liver (PMID 36345843)
